# naphthalene 1,2-dioxygenase subunit beta
KEGG ortholog K14580
Symbol: nahAd, ndoC, nbzAd, dntAd
EC: 1.14.12.12, 1.14.12.23, 1.14.12.24

[Reactions catalysed]
* Naphthalene + Oxygen + NADH + H+ <=> cis-1,2-Dihydronaphthalene-1,2-diol + NAD+ (R02968)
* Fluorene + Oxygen + NADH + H+ <=> Fluoren-9-ol + NAD+ + H2O (R05422)
* Fluorene + Oxygen + NADH + H+ <=> (+)-(3S,4R)-cis-3,4-Dihydroxy-3,4-dihydrofluorene + NAD+ (R05423)
* Ethylbenzene <=> Styrene + 2 H+ (R05424)
* Ethylbenzene + Oxygen + NADH + H+ <=> (S)-1-Phenylethanol + NAD+ + H2O (R05425)
* (S)-1-Phenylethanol + Oxygen + NADH + H+ <=> Acetophenone + NAD+ + 2 H2O (R05426)
* 2 Acetophenone + Oxygen <=> 2 2-Hydroxyacetophenone (R05427)
* 1-Methylnaphthalene + Oxygen + NADH + H+ <=> cis-1,2-Dihydroxy-1,2-dihydro-8-methylnaphthalene + NAD+ (R06909)
* (2-Naphthyl)methanol + Oxygen + NADH + H+ <=> cis-1,2-Dihydroxy-1,2-dihydro-7-hydroxymethylnaphthalene + NAD+ (R06930)
* 2-Methylnaphthalene + Oxygen + NADH + H+ <=> cis-1,2-Dihydroxy-1,2-dihydro-7-methylnaphthalene + NAD+ (R06937)
* Anthracene + Oxygen + NADH + H+ <=> Anthracene-cis-1,2-dihydrodiol + NAD+ (R07704)
* Nitrobenzene + Oxygen + NADH + H+ <=> Catechol + Nitrite + NAD+ (R07706)
* Benzo[a]pyrene + Oxygen + NADH + H+ <=> Benzo[a]pyrene-cis-9,10-dihydrodiol + NAD+ (R09159)
* 2,4-Dinitrotoluene + NADH + Oxygen + H+ <=> 4-Methyl-5-nitrocatechol + NAD+ + Nitrite (R09233)

[Pathways]
* Polycyclic aromatic hydrocarbon degradation (map00624)
* Naphthalene degradation (map00626)
* Aminobenzoate degradation (map00627)
* Nitrotoluene degradation (map00633)
* Ethylbenzene degradation (map00642)
* Metabolic pathways (map01100)
* Microbial metabolism in diverse environments (map01120)
* Degradation of aromatic compounds (map01220)

[Modules]
* Naphthalene degradation, naphthalene => salicylate (M00534)

[Functional classification]
* Enzymes > 1. Oxidoreductases > 1.14  Acting on paired donors, with incorporation or reduction of molecular oxygen > 1.14.12  With NADH or NADPH as one donor, and incorporation of two atoms of oxygen into the other donor > 1.14.12.12  naphthalene 1,2-dioxygenase
* Enzymes > 1. Oxidoreductases > 1.14  Acting on paired donors, with incorporation or reduction of molecular oxygen > 1.14.12  With NADH or NADPH as one donor, and incorporation of two atoms of oxygen into the other donor > 1.14.12.23  nitroarene dioxygenase
* Enzymes > 1. Oxidoreductases > 1.14  Acting on paired donors, with incorporation or reduction of molecular oxygen > 1.14.12  With NADH or NADPH as one donor, and incorporation of two atoms of oxygen into the other donor > 1.14.12.24  2,4-dinitrotoluene dioxygenase
* Dioxygenases [br01602.html] > Dioxygenases in aromatic ring cleavage

[Cross-references]
* GO: 0018625

[References]
* Simon MJ et al. Sequences of genes encoding naphthalene dioxygenase in Pseudomonas putida strains G7 and NCIB 9816-4. Gene 127:31-7 (1993) PMID:8486285
* Dennis JJ and Zylstra GJ. Complete sequence and genetic organization of pDTG1, the 83 kilobase naphthalene degradation plasmid from Pseudomonas putida strain NCIB 9816-4. J Mol Biol 341:753-68 (2004) doi:10.1016/j.jmb.2004.06.034
* Lessner DJ et al. Molecular characterization and substrate specificity of nitrobenzene dioxygenase from Comamonas sp. strain JS765. Appl Environ Microbiol 68:634-41 (2002) doi:10.1128/AEM.68.2.634-641.2002
* Suen WC et al. 2,4-Dinitrotoluene dioxygenase from Burkholderia sp. strain DNT: similarity to naphthalene dioxygenase. J Bacteriol 178:4926-34 (1996) PMID:8759857
